3-hydroxybutyryl-CoA epimerase
Rhea reaction RHEA:21760

Enzyme classification: EC 5.1.2.3, 3-hydroxybutyryl-CoA epimerase
Equation: (3S)-3-hydroxybutanoyl-CoA = (3R)-3-hydroxybutanoyl-CoA
Participants:
- (3S)-3-hydroxybutanoyl-CoA [(S)-3-hydroxybutanoyl-CoA(4−)]: CHEBI:57316; formula C25H38N7O18P3S, charge -4; SMILES C[C@H](O)CC(=O)SCCNC(=O)CCNC(=O)[C@H](O)C(C)(C)COP(=O)([O-])OP(=O)([O-])OC[C@H]1O[C@@H](n2cnc3c(N)ncnc32)[C@H](O)[C@@H]1OP(=O)([O-])[O-]
- (3R)-3-hydroxybutanoyl-CoA [(R)-3-hydroxybutanoyl-CoA(4−)]: CHEBI:57315; formula C25H38N7O18P3S, charge -4; SMILES C[C@@H](O)CC(=O)SCCNC(=O)CCNC(=O)[C@H](O)C(C)(C)COP(=O)([O-])OP(=O)([O-])OC[C@H]1O[C@@H](n2cnc3c(N)ncnc32)[C@H](O)[C@@H]1OP(=O)([O-])[O-]
Reaction SMILES (left to right): C[C@H](O)CC(=O)SCCNC(=O)CCNC(=O)[C@H](O)C(C)(C)COP(=O)([O-])OP(=O)([O-])OC[C@H]1O[C@@H](N2C=NC3=C2N=CN=C3N)[C@H](O)[C@@H]1OP(=O)([O-])[O-]>>C[C@@H](O)CC(=O)SCCNC(=O)CCNC(=O)[C@H](O)C(C)(C)COP(=O)([O-])OP(=O)([O-])OC[C@H]1O[C@@H](N2C=NC3=C2N=CN=C3N)[C@H](O)[C@@H]1OP(=O)([O-])[O-]
Status: approved, chemically balanced.
Gene Ontology function: GO:0008692 3-hydroxybutyryl-CoA epimerase activity
Cross-references: MetaCyc 5.1.2.3-RXN; KEGG R03276

Enzymes curated in Swiss-Prot (202 proteins, 128 organisms):
- Cucumis sativus (Cucumber): Glyoxysomal fatty acid beta-oxidation multifunctional protein MFP-a (Q39659; experimental; PMID:8051146)
- Oryza sativa subsp. japonica (Rice): MFP, Peroxisomal fatty acid beta-oxidation multifunctional protein (Q8W1L6; experimental; PMID:11706039)
- Acinetobacter baumannii (strain AB0057): fadB, Fatty acid oxidation complex subunit alpha (B7I3P1; by sequence model)
- Acinetobacter baumannii (strain AB307-0294): fadB, Fatty acid oxidation complex subunit alpha (B7H1I0; by sequence model)
- Acinetobacter baumannii (strain ACICU): fadB, Fatty acid oxidation complex subunit alpha (B2I2J9; by sequence model)
- Acinetobacter baumannii (strain AYE): fadB, Fatty acid oxidation complex subunit alpha (B0VE45; by sequence model)
- Acinetobacter baumannii (strain SDF): fadB, Fatty acid oxidation complex subunit alpha (B0VLX4; by sequence model)
- Acinetobacter baylyi (strain ATCC 33305 / BD413 / ADP1): fadB, Fatty acid oxidation complex subunit alpha (Q6FF68; by sequence model)
- Aeromonas hydrophila subsp. hydrophila (strain ATCC 7966 / DSM 30187 / BCRC 13018 / CCUG 14551 / JCM 1027 / KCTC 2358 / NCIMB 9240 / NCTC 8049): fadB, Fatty acid oxidation complex subunit alpha (A0KEL1; by sequence model)
- Aeromonas salmonicida (strain A449): fadB, Fatty acid oxidation complex subunit alpha (A4STF2; by sequence model)
- Aliivibrio fischeri (strain ATCC 700601 / ES114) (Vibrio fischeri): fadJ, Fatty acid oxidation complex subunit alpha (Q5E3U1; by sequence model); fadB, Fatty acid oxidation complex subunit alpha (Q5E8X6; by sequence model)
- Aliivibrio fischeri (strain MJ11) (Vibrio fischeri): fadB, Fatty acid oxidation complex subunit alpha (B5FEW8; by sequence model)
- Aliivibrio salmonicida (strain LFI1238) (Vibrio salmonicida (strain LFI1238)): fadB, Fatty acid oxidation complex subunit alpha (B6EGU2; by sequence model)
- Arabidopsis thaliana (Mouse-ear cress): MFP2, Peroxisomal fatty acid beta-oxidation multifunctional protein MFP2 (Q9ZPI5; curator inference); AIM1, Peroxisomal fatty acid beta-oxidation multifunctional protein AIM1 (Q9ZPI6; curator inference)
- Brassica napus (Rape): Glyoxysomal fatty acid beta-oxidation multifunctional protein MFP-a (O49809; by similarity)
- Citrobacter koseri (strain ATCC BAA-895 / CDC 4225-83 / SGSC4696): fadB, Fatty acid oxidation complex subunit alpha (A8ACZ4; by sequence model); fadJ, Fatty acid oxidation complex subunit alpha (A8ADP2; by sequence model)
- Colwellia psychrerythraea (strain 34H / ATCC BAA-681) (Vibrio psychroerythus): fadB, Fatty acid oxidation complex subunit alpha (Q489W3; by sequence model)
- Cronobacter sakazakii (strain ATCC BAA-894) (Enterobacter sakazakii): fadJ, Fatty acid oxidation complex subunit alpha (A7MH81; by sequence model); fadB, Fatty acid oxidation complex subunit alpha (A7MQP0; by sequence model)
- Ectopseudomonas mendocina (strain ymp) (Pseudomonas mendocina): fadB, Fatty acid oxidation complex subunit alpha (A4XSM8; by sequence model)
- Ectopseudomonas oleovorans (Pseudomonas oleovorans): fadB, Fatty acid oxidation complex subunit alpha (Q93Q12; by sequence model)
- Enterobacter cloacae: fadB, Fatty acid oxidation complex subunit alpha (Q9F0Y7; by sequence model)
- Enterobacter sp. (strain 638): fadJ, Fatty acid oxidation complex subunit alpha (A4WCW6; by sequence model); fadB, Fatty acid oxidation complex subunit alpha (A4WFX4; by sequence model)
- Escherichia coli (strain 55989 / EAEC): fadB, Fatty acid oxidation complex subunit alpha (B7L9A7; by sequence model); fadJ, Fatty acid oxidation complex subunit alpha (B7LBJ5; by sequence model)
- Escherichia coli (strain ATCC 8739 / DSM 1576 / NBRC 3972 / NCIMB 8545 / WDCM 00012 / Crooks): fadB, Fatty acid oxidation complex subunit alpha (B1IW61; by sequence model); fadJ, Fatty acid oxidation complex subunit alpha (B1IXA5; by sequence model)
- Escherichia coli (strain K12 / DH10B): fadJ, Fatty acid oxidation complex subunit alpha (B1X9L4; by sequence model); fadB, Fatty acid oxidation complex subunit alpha (B1XAK8; by sequence model)
- Escherichia coli (strain K12 / MC4100 / BW2952): fadJ, Fatty acid oxidation complex subunit alpha (C4ZVN2; by sequence model); fadB, Fatty acid oxidation complex subunit alpha (C5A020; by sequence model)
- Escherichia coli (strain K12): fadB, Fatty acid oxidation complex subunit alpha (P21177; by sequence model); fadJ, Fatty acid oxidation complex subunit alpha (P77399)
- Escherichia coli (strain SE11): fadB, Fatty acid oxidation complex subunit alpha (B6I4I6; by sequence model); fadJ, Fatty acid oxidation complex subunit alpha (B6I6Q4; by sequence model)
- Escherichia coli (strain SMS-3-5 / SECEC): fadB, Fatty acid oxidation complex subunit alpha (B1LM32; by sequence model); fadJ, Fatty acid oxidation complex subunit alpha (B1LME7; by sequence model)
- Escherichia coli (strain UTI89 / UPEC): fadB, Fatty acid oxidation complex subunit alpha (Q1R466; by sequence model); fadJ, Fatty acid oxidation complex subunit alpha (Q1R972; by sequence model)
- Escherichia coli O127:H6 (strain E2348/69 / EPEC): fadJ, Fatty acid oxidation complex subunit alpha (B7UFZ8; by sequence model); fadB, Fatty acid oxidation complex subunit alpha (B7UNH4; by sequence model)
- Escherichia coli O139:H28 (strain E24377A / ETEC): fadJ, Fatty acid oxidation complex subunit alpha (A7ZPF8; by sequence model); fadB, Fatty acid oxidation complex subunit alpha (A7ZU51; by sequence model)
- Escherichia coli O157:H7: fadB, Fatty acid oxidation complex subunit alpha (Q8X8I2; by sequence model); fadJ, Fatty acid oxidation complex subunit alpha (Q8XCP2; by sequence model)
- Escherichia coli O157:H7 (strain EC4115 / EHEC): fadJ, Fatty acid oxidation complex subunit alpha (B5YXY4; by sequence model); fadB, Fatty acid oxidation complex subunit alpha (B5YY93; by sequence model)
- Escherichia coli O17:K52:H18 (strain UMN026 / ExPEC): fadJ, Fatty acid oxidation complex subunit alpha (B7N5V2; by sequence model); fadB, Fatty acid oxidation complex subunit alpha (B7NFE7; by sequence model)
- Escherichia coli O1:K1 / APEC: fadJ, Fatty acid oxidation complex subunit alpha (A1ADI8; by sequence model)
- Escherichia coli O45:K1 (strain S88 / ExPEC): fadJ, Fatty acid oxidation complex subunit alpha (B7MGV7; by sequence model); fadB, Fatty acid oxidation complex subunit alpha (B7MHD1; by sequence model)
- Escherichia coli O6:H1 (strain CFT073 / ATCC 700928 / UPEC): fadB, Fatty acid oxidation complex subunit alpha (Q8FBI2; by sequence model); fadJ, Fatty acid oxidation complex subunit alpha (Q8FFG4; by sequence model)
- Escherichia coli O6:K15:H31 (strain 536 / UPEC): fadB, Fatty acid oxidation complex subunit alpha (Q0TAL0; by sequence model); fadJ, Fatty acid oxidation complex subunit alpha (Q0TFA6; by sequence model)
- Escherichia coli O7:K1 (strain IAI39 / ExPEC): fadJ, Fatty acid oxidation complex subunit alpha (B7NP24; by sequence model); fadB, Fatty acid oxidation complex subunit alpha (B7NV20; by sequence model)
- Escherichia coli O8 (strain IAI1): fadB, Fatty acid oxidation complex subunit alpha (B7M649; by sequence model); fadJ, Fatty acid oxidation complex subunit alpha (B7M6M2; by sequence model)
- Escherichia coli O81 (strain ED1a): fadJ, Fatty acid oxidation complex subunit alpha (B7MY16; by sequence model); fadB, Fatty acid oxidation complex subunit alpha (B7N2F2; by sequence model)
- Escherichia coli O9:H4 (strain HS): fadJ, Fatty acid oxidation complex subunit alpha (A8A2L0; by sequence model); fadB, Fatty acid oxidation complex subunit alpha (A8A6V1; by sequence model)
- Escherichia fergusonii (strain ATCC 35469 / DSM 13698 / CCUG 18766 / IAM 14443 / JCM 21226 / LMG 7866 / NBRC 102419 / NCTC 12128 / CDC 0568-73): fadJ, Fatty acid oxidation complex subunit alpha (B7LLD0; by sequence model); fadB, Fatty acid oxidation complex subunit alpha (B7LTY9; by sequence model)
- Idiomarina loihiensis (strain ATCC BAA-735 / DSM 15497 / L2-TR): fadB, Fatty acid oxidation complex subunit alpha (Q5QXH7; by sequence model); fadJ, Fatty acid oxidation complex subunit alpha (Q5QXM1; by sequence model)
- Klebsiella pneumoniae subsp. pneumoniae (strain ATCC 700721 / MGH 78578): fadJ, Fatty acid oxidation complex subunit alpha (A6TC19; by sequence model); fadB, Fatty acid oxidation complex subunit alpha (A6TGM4; by sequence model)
- Klebsiella variicola (strain 342) (Klebsiella pneumoniae): fadJ, Fatty acid oxidation complex subunit alpha (B5XVW2; by sequence model); fadB, Fatty acid oxidation complex subunit alpha (B5XYH0; by sequence model)
- Pectobacterium atrosepticum (strain SCRI 1043 / ATCC BAA-672) (Erwinia carotovora subsp. atroseptica): fadJ, Fatty acid oxidation complex subunit alpha (Q6D2L7; by sequence model); fadB, Fatty acid oxidation complex subunit alpha (Q6DAP5; by sequence model)
- Pectobacterium carotovorum subsp. carotovorum (strain PC1): fadJ, Fatty acid oxidation complex subunit alpha (C6DAL7; by sequence model)
- Photobacterium profundum (strain SS9): fadJ, Fatty acid oxidation complex subunit alpha (Q6LTK3; by sequence model); fadB, Fatty acid oxidation complex subunit alpha (Q6LW06; by sequence model)
- Photorhabdus laumondii subsp. laumondii (strain DSM 15139 / CIP 105565 / TT01) (Photorhabdus luminescens subsp. laumondii): fadB, Fatty acid oxidation complex subunit alpha (Q7MZ92; by sequence model); fadJ, Fatty acid oxidation complex subunit alpha (Q7N288; by sequence model)
- Pseudomonas aeruginosa (strain ATCC 15692 / DSM 22644 / CIP 104116 / JCM 14847 / LMG 12228 / 1C / PRS 101 / PAO1): fadB, Fatty acid oxidation complex subunit alpha (Q9HZJ2; by sequence model)
- Pseudomonas aeruginosa (strain LESB58): fadB, Fatty acid oxidation complex subunit alpha (B7UYR6; by sequence model)
- Pseudomonas aeruginosa (strain UCBPP-PA14): fadB, Fatty acid oxidation complex subunit alpha (Q02PH8; by sequence model)
- Pseudomonas entomophila (strain DSM 28517 / CCUG 61470 / CECT 7985 / L48): fadB, Fatty acid oxidation complex subunit alpha (Q1I7D4; by sequence model)
- Pseudomonas fluorescens (strain ATCC BAA-477 / NRRL B-23932 / Pf-5): fadB, Fatty acid oxidation complex subunit alpha (Q4KFC4; by sequence model)
- Pseudomonas fluorescens (strain Pf0-1): fadB, Fatty acid oxidation complex subunit alpha (Q3K9D8; by sequence model)
- Pseudomonas fluorescens (strain SBW25): fadB, Fatty acid oxidation complex subunit alpha (C3K613; by sequence model)
- Pseudomonas fragi: fadB, Fatty acid oxidation complex subunit alpha (P28793; by sequence model)
- Pseudomonas paraeruginosa (strain DSM 24068 / PA7) (Pseudomonas aeruginosa (strain PA7)): fadB, Fatty acid oxidation complex subunit alpha (A6V382; by sequence model)
- Pseudomonas putida (Arthrobacter siderocapsulatus): fadB, Fatty acid oxidation complex subunit alpha (Q9AHY3; by sequence model)
- Pseudomonas putida (strain ATCC 47054 / DSM 6125 / CFBP 8728 / NCIMB 11950 / KT2440): fadB, Fatty acid oxidation complex subunit alpha (Q88L02; by sequence model)
- Pseudomonas putida (strain ATCC 700007 / DSM 6899 / JCM 31910 / BCRC 17059 / LMG 24140 / F1): fadB, Fatty acid oxidation complex subunit alpha (A5W6H0; by sequence model)
- Pseudomonas putida (strain GB-1): fadB, Fatty acid oxidation complex subunit alpha (B0KH74; by sequence model)
- Pseudomonas putida (strain W619): fadB, Fatty acid oxidation complex subunit alpha (B1J5A5; by sequence model)
- Pseudomonas savastanoi pv. phaseolicola (strain 1448A / Race 6) (Pseudomonas syringae pv. phaseolicola (strain 1448A / Race 6)): fadB, Fatty acid oxidation complex subunit alpha (Q48GW3; by sequence model)
- Pseudomonas syringae pv. syringae (strain B728a): fadB, Fatty acid oxidation complex subunit alpha (Q4ZRA0; by sequence model)
- Pseudomonas syringae pv. tomato (strain ATCC BAA-871 / DC3000): fadB, Fatty acid oxidation complex subunit alpha (Q87ZB2; by sequence model)
- Psychrobacter arcticus (strain DSM 17307 / VKM B-2377 / 273-4): fadB, Fatty acid oxidation complex subunit alpha (Q4FQC6; by sequence model)
- Psychrobacter cryohalolentis (strain ATCC BAA-1226 / DSM 17306 / VKM B-2378 / K5): fadB, Fatty acid oxidation complex subunit alpha (Q1Q8J9; by sequence model)
- Psychrobacter sp. (strain PRwf-1): fadB, Fatty acid oxidation complex subunit alpha (A5WH99; by sequence model)
- Salmonella agona (strain SL483): fadJ, Fatty acid oxidation complex subunit alpha (B5EZR9; by sequence model); fadB, Fatty acid oxidation complex subunit alpha (B5EZW0; by sequence model)
- Salmonella choleraesuis (strain SC-B67): fadB, Fatty acid oxidation complex subunit alpha (Q57HM6; by sequence model); fadJ, Fatty acid oxidation complex subunit alpha (Q57LW6; by sequence model)
- Salmonella dublin (strain CT_02021853): fadJ, Fatty acid oxidation complex subunit alpha (B5FPN1; by sequence model)
- Salmonella enteritidis PT4 (strain P125109): fadB, Fatty acid oxidation complex subunit alpha (B5QW85; by sequence model); fadJ, Fatty acid oxidation complex subunit alpha (B5R3R9; by sequence model)
- Salmonella gallinarum (strain 287/91 / NCTC 13346): fadJ, Fatty acid oxidation complex subunit alpha (B5RCL3; by sequence model); fadB, Fatty acid oxidation complex subunit alpha (B5RFL6; by sequence model)
- Salmonella heidelberg (strain SL476): fadJ, Fatty acid oxidation complex subunit alpha (B4TCA8; by sequence model)
- Salmonella newport (strain SL254): fadB, Fatty acid oxidation complex subunit alpha (B4SZ85; by sequence model); fadJ, Fatty acid oxidation complex subunit alpha (B4SZR0; by sequence model)
- Salmonella paratyphi A (strain AKU_12601): fadJ, Fatty acid oxidation complex subunit alpha (B5BBA1; by sequence model); fadB, Fatty acid oxidation complex subunit alpha (B5BIZ0; by sequence model)
- Salmonella paratyphi A (strain ATCC 9150 / SARB42): fadJ, Fatty acid oxidation complex subunit alpha (Q5PCX6; by sequence model); fadB, Fatty acid oxidation complex subunit alpha (Q5PKQ2; by sequence model)
- Salmonella paratyphi B (strain ATCC BAA-1250 / SPB7): fadB, Fatty acid oxidation complex subunit alpha (A9MYB0; by sequence model); fadJ, Fatty acid oxidation complex subunit alpha (A9N453; by sequence model)
- Salmonella schwarzengrund (strain CVM19633): fadB, Fatty acid oxidation complex subunit alpha (B4TNZ1; by sequence model); fadJ, Fatty acid oxidation complex subunit alpha (B4TQC2; by sequence model)
- Salmonella typhi: fadB, Fatty acid oxidation complex subunit alpha (Q8Z3C6; by sequence model); fadJ, Fatty acid oxidation complex subunit alpha (Q8Z4Z0; by sequence model)
- Salmonella typhimurium (strain LT2 / SGSC1412 / ATCC 700720): fadJ, Fatty acid oxidation complex subunit alpha (Q8ZNA7; by sequence model); fadB, Fatty acid oxidation complex subunit alpha (Q9L6L5; by sequence model)
- Serratia proteamaculans (strain 568): fadB, Fatty acid oxidation complex subunit alpha (A8G8D1; by sequence model); fadJ, Fatty acid oxidation complex subunit alpha (A8GH86; by sequence model)
- Shewanella amazonensis (strain ATCC BAA-1098 / SB2B): fadB, Fatty acid oxidation complex subunit alpha (A1S1I8; by sequence model); fadJ, Fatty acid oxidation complex subunit alpha (A1S7L6; by sequence model)
- Shewanella baltica (strain OS155 / ATCC BAA-1091): fadB, Fatty acid oxidation complex subunit alpha (A3CYJ4; by sequence model); fadJ, Fatty acid oxidation complex subunit alpha (A3D684; by sequence model)
- Shewanella baltica (strain OS185): fadB, Fatty acid oxidation complex subunit alpha (A6WHA0; by sequence model); fadJ, Fatty acid oxidation complex subunit alpha (A6WQ25; by sequence model)
- Shewanella baltica (strain OS195): fadB, Fatty acid oxidation complex subunit alpha (A9KU91; by sequence model)
- Shewanella baltica (strain OS223): fadB, Fatty acid oxidation complex subunit alpha (B8E3R3; by sequence model)
- Shewanella frigidimarina (strain NCIMB 400): fadJ, Fatty acid oxidation complex subunit alpha (Q07ZP8; by sequence model); fadB, Fatty acid oxidation complex subunit alpha (Q08A39; by sequence model)
- Shewanella halifaxensis (strain HAW-EB4): fadJ, Fatty acid oxidation complex subunit alpha (B0TL21; by sequence model); fadB, Fatty acid oxidation complex subunit alpha (B0TLB9; by sequence model)
- Shewanella loihica (strain ATCC BAA-1088 / PV-4): fadB, Fatty acid oxidation complex subunit alpha (A3Q8U4; by sequence model); fadJ, Fatty acid oxidation complex subunit alpha (A3QFP3; by sequence model)
- Shewanella oneidensis (strain ATCC 700550 / JCM 31522 / CIP 106686 / LMG 19005 / NCIMB 14063 / MR-1): fadJ, Fatty acid oxidation complex subunit alpha (Q8ECP7; by sequence model); fadB, Fatty acid oxidation complex subunit alpha (Q8EKR9; by sequence model)
- Shewanella pealeana (strain ATCC 700345 / ANG-SQ1): fadB, Fatty acid oxidation complex subunit alpha (A8GYG0; by sequence model)
- Shewanella piezotolerans (strain WP3 / JCM 13877): fadB, Fatty acid oxidation complex subunit alpha (B8CH91; by sequence model)
- Shewanella putrefaciens (strain CN-32 / ATCC BAA-453): fadB, Fatty acid oxidation complex subunit alpha (A4Y1B6; by sequence model); fadJ, Fatty acid oxidation complex subunit alpha (A4Y897; by sequence model)
- Shewanella sediminis (strain HAW-EB3): fadB, Fatty acid oxidation complex subunit alpha (A8FP63; by sequence model)
- Shewanella sp. (strain ANA-3): fadB, Fatty acid oxidation complex subunit alpha (A0KR50; by sequence model); fadJ, Fatty acid oxidation complex subunit alpha (A0KV76; by sequence model)
- Shewanella sp. (strain MR-4): fadJ, Fatty acid oxidation complex subunit alpha (Q0HKD1; by sequence model); fadB, Fatty acid oxidation complex subunit alpha (Q0HPB7; by sequence model)
- Shewanella sp. (strain MR-7): fadJ, Fatty acid oxidation complex subunit alpha (Q0HWN3; by sequence model); fadB, Fatty acid oxidation complex subunit alpha (Q0I0T3; by sequence model)
- Shewanella sp. (strain W3-18-1): fadB, Fatty acid oxidation complex subunit alpha (A1RDW6; by sequence model); fadJ, Fatty acid oxidation complex subunit alpha (A1RI92; by sequence model)
- Shewanella woodyi (strain ATCC 51908 / MS32): fadB, Fatty acid oxidation complex subunit alpha (B1KCZ3; by sequence model)
- Shigella boydii serotype 18 (strain CDC 3083-94 / BS512): fadB, Fatty acid oxidation complex subunit alpha (B2TVJ5; by sequence model); fadJ, Fatty acid oxidation complex subunit alpha (B2TWV4; by sequence model)
- Shigella boydii serotype 4 (strain Sb227): fadJ, Fatty acid oxidation complex subunit alpha (Q31YB7; by sequence model)
- Shigella dysenteriae serotype 1 (strain Sd197): fadB, Fatty acid oxidation complex subunit alpha (Q32A21; by sequence model); fadJ, Fatty acid oxidation complex subunit alpha (Q32DJ4; by sequence model)
- Shigella flexneri: fadB, Fatty acid oxidation complex subunit alpha (Q83PG1; by sequence model); fadJ, Fatty acid oxidation complex subunit alpha (Q83QQ0; by sequence model)
- Shigella flexneri serotype 5b (strain 8401): fadB, Fatty acid oxidation complex subunit alpha (Q0SZ36; by sequence model); fadJ, Fatty acid oxidation complex subunit alpha (Q0T2E6; by sequence model)
- Shigella sonnei (strain Ss046): fadB, Fatty acid oxidation complex subunit alpha (Q3YVC1; by sequence model); fadJ, Fatty acid oxidation complex subunit alpha (Q3YZM2; by sequence model)
- Stutzerimonas stutzeri (strain A1501) (Pseudomonas stutzeri): fadB, Fatty acid oxidation complex subunit alpha (A4VKA3; by sequence model)
- Vibrio atlanticus (strain LGP32) (Vibrio splendidus (strain Mel32)): fadB, Fatty acid oxidation complex subunit alpha (B7VGL4; by sequence model)
- Vibrio campbellii (strain ATCC BAA-1116): fadJ, Fatty acid oxidation complex subunit alpha (A7MS61; by sequence model); fadB, Fatty acid oxidation complex subunit alpha (A7N1D2; by sequence model)
- Vibrio cholerae serotype O1 (strain ATCC 39315 / El Tor Inaba N16961): fadB, Fatty acid oxidation complex subunit alpha (Q9KNI1; by sequence model); fadJ, Fatty acid oxidation complex subunit alpha (Q9KT58; by sequence model)
- Vibrio cholerae serotype O1 (strain ATCC 39541 / Classical Ogawa 395 / O395): fadJ, Fatty acid oxidation complex subunit alpha (A5F2P2; by sequence model); fadB, Fatty acid oxidation complex subunit alpha (A5F465; by sequence model)
- Vibrio cholerae serotype O1 (strain M66-2): fadB, Fatty acid oxidation complex subunit alpha (C3LSI3; by sequence model)
- Vibrio parahaemolyticus serotype O3:K6 (strain RIMD 2210633): fadJ, Fatty acid oxidation complex subunit alpha (Q87MM3; by sequence model); fadB, Fatty acid oxidation complex subunit alpha (Q87TN9; by sequence model)
- Vibrio vulnificus (strain CMCP6): fadJ, Fatty acid oxidation complex subunit alpha (Q8DB47; by sequence model); fadB, Fatty acid oxidation complex subunit alpha (Q8DDK6; by sequence model)
- Vibrio vulnificus (strain YJ016): fadJ, Fatty acid oxidation complex subunit alpha (Q7MIS5; by sequence model); fadB, Fatty acid oxidation complex subunit alpha (Q7MQH9; by sequence model)
- Yersinia enterocolitica serotype O:8 / biotype 1B (strain NCTC 13174 / 8081): fadB, Fatty acid oxidation complex subunit alpha (A1JIG4; by sequence model); fadJ, Fatty acid oxidation complex subunit alpha (A1JK30; by sequence model)
- Yersinia pestis: fadB, Fatty acid oxidation complex subunit alpha (Q8ZAN0; by sequence model); fadJ, Fatty acid oxidation complex subunit alpha (Q8ZD45; by sequence model)
- Yersinia pestis (strain Pestoides F): fadJ, Fatty acid oxidation complex subunit alpha (A4TM82; by sequence model); fadB, Fatty acid oxidation complex subunit alpha (A4TR27; by sequence model)
- Yersinia pestis bv. Antiqua (strain Angola): fadB, Fatty acid oxidation complex subunit alpha (A9R754; by sequence model)
- Yersinia pestis bv. Antiqua (strain Antiqua): fadB, Fatty acid oxidation complex subunit alpha (Q1C2C4; by sequence model); fadJ, Fatty acid oxidation complex subunit alpha (Q1C660; by sequence model)
- Yersinia pestis bv. Antiqua (strain Nepal516): fadJ, Fatty acid oxidation complex subunit alpha (Q1CHK2; by sequence model); fadB, Fatty acid oxidation complex subunit alpha (Q1CN99; by sequence model)
- Yersinia pseudotuberculosis serotype I (strain IP32953): fadJ, Fatty acid oxidation complex subunit alpha (Q668V1; by sequence model); fadB, Fatty acid oxidation complex subunit alpha (Q66FR8; by sequence model)
- Yersinia pseudotuberculosis serotype IB (strain PB1/+): fadB, Fatty acid oxidation complex subunit alpha (B2K0Z6; by sequence model)
- Yersinia pseudotuberculosis serotype O:1b (strain IP 31758): fadB, Fatty acid oxidation complex subunit alpha (A7FDF2; by sequence model); fadJ, Fatty acid oxidation complex subunit alpha (A7FGK1; by sequence model)
- Yersinia pseudotuberculosis serotype O:3 (strain YPIII): fadB, Fatty acid oxidation complex subunit alpha (B1JP63; by sequence model)

Literature: PMID:13276396
